Relations of Homo sapiens BIK in Comparative Toxicogenomics Database, through Pathway Commons
Pathway Commons computed the links between genes from records about chemicals. Many just mean that two genes share a chemical or a treatment in the cited papers.

BIK has its expression controlled by CDKN1A [PMID 18483502]; CSF3 [PMID 16160616]; EGF [PMID 24758408]; ESR2 [PMID 17638070]; HGF [PMID 31313457]; NOG [PMID 27188386]; TGFB1 [PMID 30165855].
BIK is affected by (Z)-3-butylidenephthalide [PMID 23770345]; 17beta-estradiol [PMID 17638070, 19619570, 21826169, 23373633, 24481588, 24758408 and 2 more]; 2,3,7,8-tetrachlorodibenzodioxine [PMID 19520675, 19619570, 20106945, 21632981, 26198647, 33387578]; 3-chloropropane-1,2-diol [PMID 28070108]; 3-methyl-3H-imidazo[4,5-f]quinolin-2-amine [PMID 26198647]; 5-aza-2'-deoxycytidine [PMID 17064661, 21095227]; Arsenic [PMID 24675094]; Arsenic Trioxide [PMID 19730151, 24345465]; CGP 52608 [PMID 28238834]; Lactic Acid [PMID 30851411]; Licochalcone B [PMID 33647349]; N(alpha)-methyl-L-tryptophan [PMID 31054353]; N-acetyl-L-cysteine [PMID 31313457]; N-methyl-4-phenylpyridinium [PMID 18266926]; Resveratrol [PMID 19167446]; Y-27632 [PMID 20878077]; Zinc deficiency [PMID 22171008]; afimoxifene [PMID 23373633]; aflatoxin B1 [PMID 20106945, 21641981, 26198647]; aldehyde [PMID 25014914]; all-trans-retinoic acid [PMID 34742744]; aristolochic acid A [PMID 33212167]; benzidine [PMID 26198647]; benzo[a]pyrene [PMID 20106945, 21632981, 22228805, 22316170, 26198647, 27901495 and 1 more]; benzo[a]pyrene diol epoxide I [PMID 19150397].
BIK is affected by bisphenol A [PMID 21826169, 24062438, 24066056]; bortezomib [PMID 16446371, 18566236]; butan-1-ol [PMID 29432896]; butanal [PMID 26079696]; carbamazepine [PMID 25979313]; chlorambucil [PMID 26198647]; chlorpyrifos [PMID 26299976]; cisplatin [PMID 20878077, 26059411, 27392435]; clozapine [PMID 16160616]; copper(II) sulfate [PMID 19549813]; coumestrol [PMID 19167446]; cyclophosphamide [PMID 17403535]; cyclosporin A [PMID 25562108]; depsipeptide [PMID 17064661]; dinophysistoxin 1 [PMID 28939011]; disodium selenite [PMID 18175754]; dorsomorphin [PMID 27188386]; doxorubicin [PMID 16705698, 29803840]; entinostat [PMID 27188386]; ethanol [PMID 29432896]; fonofos [PMID 22847954]; hydrogen peroxide [PMID 23410634, 26059411, 31313457]; isobutanol [PMID 29432896]; leflunomide [PMID 28988120, 29427785]; maneb [PMID 18266926].
BIK is affected by menadione [PMID 23410634]; methotrexate [PMID 18483502]; olanzapine [PMID 16160616]; p-chloromercuribenzoic acid [PMID 26272509, 27188386]; paracetamol [PMID 25704631, 29067470, 33387578]; paraquat [PMID 18266926, 18836921]; parathion [PMID 22847954]; pentanal [PMID 26079696]; phorbol 13-acetate 12-myristate [PMID 26198647]; propanal [PMID 26079696]; propylparaben [PMID 24481588]; pyrethrins [PMID 35321623]; quercetin [PMID 21632981]; sanguinarine [PMID 24345465]; silicon dioxide [PMID 23806026, 25895662]; sunitinib [PMID 31533062]; tamoxifen; terbufos [PMID 22847954]; tert-butyl hydroperoxide [PMID 23410634]; trichostatin A [PMID 24935251]; urethane [PMID 16978161, 28818685]; valproic acid [PMID 23179753, 24935251, 25979313, 28001369].
BIK is in a complex with RORA.